Reaction: NADP+ + 2 Coenzyme A <-> H+ + NADPH + CoA-disulfide (SABIO-RK)

Bacillus anthracis: CoA-disulfide reductase (EC 1.8.1.14), Q81UT5. Source: Pyridine nucleotide complexes with Bacillus anthracis coenzyme A-disulfide reductase: a structural analysis of dual NAD(P)H specificity (PMID 18399646).
  H+ + NADPH + CoA-disulfide => NADP+ + Coenzyme A; recombinant; pH 7, 25 °C; concentration(CoA-disulfide) 5e-07 to 4e-05 M, Km(NADPH) 3e-06 M, kcat 28 s^-1, Km(CoA-disulfide) 6e-06 M, concentration(unknown compound) 5e-08 M, concentration(NADPH) 5e-07 to 2e-05 M, kcat/Km(NADPH) 9.3e+06 M^-1 s^-1
  H+ + CoA-disulfide + NADPH => Coenzyme A + NADP+
  NADPH + H+ + CoA-disulfide => NADP+ + Coenzyme A
Homo sapiens: protein-disulfide reductase (glutathione) (EC 1.8.4.2), GLRX2 (Q9NS18). Source: Human mitochondrial glutaredoxin reduces S-glutathionylated proteins with high affinity accepting electrons from either glutathione or thioredoxin reductase (PMID 14676218).
  CoA-disulfide + H+ + NADPH => Coenzyme A + NADP+
Pyrococcus horikoshii: CoA-disulfide reductase (EC 1.8.1.14).
  NADPH + CoA-disulfide + H+ => NADP+ + Coenzyme A; recombinant; pH 7.5, 75 °C; kcat 7.2 s^-1, concentration(CoA-disulfide) 0.0002 M, concentration(NADPH) 0 to 0.0001 M, Km(NADPH) 0 to 9e-06 M
  H+ + CoA-disulfide + NADPH => NADP+ + Coenzyme A; recombinant; pH 7.5, 75 °C; Km(CoA-disulfide) 3e-05 M, concentration(CoA-disulfide) 0 to 0.00023 M, kcat 7.1 s^-1, concentration(NADPH) 0.0001 M
Staphylococcus aureus: CoA-disulfide reductase (EC 1.8.1.14), cdr (O52582). Source: Coenzyme A-disulfide reductase from Staphylococcus aureus: evidence for asymmetric behavior on interaction with pyridine nucleotides (PMID 10052943).
  NADPH + CoA-disulfide + H+ => NADP+ + Coenzyme A; recombinant; pH 7, 25 °C; kcat/Km(CoA-disulfide) 9e+06 M^-1 s^-1, Km(CoA-disulfide) 3e-06 M, Km(NADPH) 2e-07 M, kcat 27 ± 2 s^-1, concentration(CoA-disulfide) 0 to 6e-05 M, specific enz. activity 0.000525 ± 4.167e-05 mol s^-1 g^-1, concentration(NADPH) 0 to 3.2e-05 M
Staphylococcus aureus: CoA-disulfide reductase (EC 1.8.1.14), cdr (O52582). Source: Coenzyme A disulfide reductase, the primary low molecular weight disulfide reductase from Staphylococcus aureus. Purification and characterization of the native enzyme (PMID 9488707).
  H+ + CoA-disulfide + NADPH => Coenzyme A + NADP+; rate law Sequential; pH 7.8, 37 °C; concentration(unknown compound) 2e-09 to 1e-08 M, concentration(CoA-disulfide) 0.00012 M, kcat 1020 ± 60 s^-1, concentration(NADPH) 2e-06 to 0.0002 M, Km(NADPH) 1.6e-06 ± 5e-07 M, kcat/Km(NADPH) 6e+08 ± 1e+08 M^-1 s^-1
  CoA-disulfide + H+ + NADPH => NADP+ + Coenzyme A; rate law Sequential; pH 7.8, 37 °C; concentration(unknown compound) 2e-09 to 1e-08 M, kcat/Km(CoA-disulfide) 8e+07 ± 1e+07 M^-1 s^-1, concentration(NADPH) 0.0002 M, concentration(CoA-disulfide) 2e-06 to 0.0002 M, Km(CoA-disulfide) 1.1e-05 ± 2e-06 M, kcat 1000 ± 200 s^-1